iron(III)-enterobactin esterase
KEGG ortholog K07214
Symbol: fes
EC: 3.1.1.108

## Functional classification
  KEGG Orthology (KO) > Not Included in Pathway or Brite > Unclassified: metabolism > Enzymes with EC numbers
  Enzymes > 3. Hydrolases > 3.1  Acting on ester bonds > 3.1.1  Carboxylic-ester hydrolases > 3.1.1.108  iron(III)-enterobactin esterase

## Genes in model organisms
  Escherichia coli K-12 MG1655: fes

## Cross-references
  COG: COG2382
  GO: 0008849

## References
  Brickman TJ and McIntosh MA. Overexpression and purification of ferric enterobactin esterase from Escherichia coli. Demonstration of enzymatic hydrolysis of enterobactin and its iron complex. J Biol Chem 267:12350-5 (1992) PMID:1534808
